EC 2.5.1.56: N-acetylneuraminate synthase (BRENDA) (part 2 of 2)
Reaction: phosphoenolpyruvate + N-acetyl-D-mannosamine + H2O = phosphate + N-acetylneuraminate

pH stability:
- 10 (purified recombinant enzyme, 37°C, half-life is 1 h, inactivation after 3 h); Idiomarina loihiensis [Garcia Garcia 2015]
- 11 (25°C, 1 h, about 40% loss of activity); Escherichia coli [Komaki 1997]
- 12 (25°C, 1 h, about 60% loss of activity); Escherichia coli [Komaki 1997]
- 4 (25°C, 1 h, about 50% loss of activity); Escherichia coli [Komaki 1997]
- 5 (25°C, 1 h, about 40% loss of activity); Escherichia coli [Komaki 1997]
- 6 (25°C, 1 h, about 25% loss of activity); Escherichia coli [Komaki 1997]
- 7-10 (25°C, 1 h, stable); Escherichia coli [Komaki 1997]
- 8 (purified recombinant enzyme, 37°C, half-life is 8 h); Idiomarina loihiensis [Garcia Garcia 2015]
- 9 (purified recombinant enzyme, 37°C, half-life is 2 h, inactivation after 4 h); Idiomarina loihiensis [Garcia Garcia 2015]

Thermal stability:
- the enzyme from a psychrophilic bacterium, MvNeuB, is less stable at higher temperature and has a high catalytic activity at lower temperature compared to mesophilic counterparts. MvNeuB is a typical cold adapted enzyme; Moritella viscosa [Berg 2015]
- the wild-type apoenzyme has a higher melting temperature of 42.6°C compared to the mutant G272Term apoenzyme with 36.5°C. Unlike the wild-type enzyme, the melting temperature of mutant G272Term in the presence of Mn2+ remains consistent and is not influenced by the addition of different ligand combinations. The melting temperature of wild-type NmeNANAS increases slightly in the presence of Mn2+; Neisseria meningitidis [Joseph 2014]
- 30 °C (pH 7.5, 30 min, stable up to); Escherichia coli [Komaki 1997]
- 37 °C (thermostable up to); Streptococcus agalactiae [Suryanti 2003]
- 40 °C (pH 7.5, 30 min, about 60% loss of activity); Escherichia coli [Komaki 1997]
- 40-60 °C (purified recombinant enzyme, pH 8.0, reasonably stable, maintaining 60% activity after 4 h at 40, and 50% activity after 30 min at 50°C, and almost fully inactivated at 60°C after 1 h); Idiomarina loihiensis [Garcia Garcia 2015]
- 50 °C (30 min, 80-90% loss of activity); Streptococcus agalactiae [Suryanti 2003]
- 50 °C (pH 7.5, 30 min, about 80% loss of activity); Escherichia coli [Komaki 1997]
- 60 °C (pH 7.5, 30 min, complete loss of activity); Escherichia coli [Komaki 1997]

Stability:
- a specific cleavage by endogenous proteases at Lys280 of the 40000 Da enzyme. Cleavage results in the formation of two inactive fragments of 33000 Da and 7000 Da. The fragmentation is associated with a significant change of the enzyme from a tetrameric to trimeric form, and alterations in both secondary and native quarternary structures; Escherichia coli [Hwang 2002]
- expression of the native neuB gene product enzyme in E. coli results in a product that is prone to proteolysis during purification so the protein is tagged with a hexa-histidine tag at its N-terminus and rapidly purified; Streptococcus agalactiae [Suryanti 2003]
- phosphoenolpyruvate has a major effect on the thermal stability of the wild-type enzyme requiring the C-terminal AFPL domain; Neisseria meningitidis [Joseph 2014]

Storage:
- 4°C, purified His6-tagged recombinant enzyme, stable for only 3-4 weeks, the enzyme readily aggregated at room temperature; Moritella viscosa [Berg 2015]

Crystal structure:
- by small angle X-ray scattering and structure analysis, PDB ID 1XUZ; Neisseria meningitidis [Joseph 2014]
- malate-bound enzyme and with phosphoenolpyruvate or the substrate analogue N-acetylmannosaminitol; Neisseria meningitidis [Gunawan 2005]
- purified and concentrated enzyme crystallized at 18°C, hanging-drop vapor diffusion, 10 mM MnCl2, 1.50-1.55 M malic acid, pH 6.2, soaked in 2 M sodium phosphate, pH 6.2, with 10 mM MnCl2, 25% ethylene glycol, frozen in liquid nitrogen at -173°C, complex with Mn2+ and 4.5/1 mixture of 2S-inhibitor/2R-inhibitor; Neisseria meningitidis [Liu 2009]

Cloning:
- expressed in Escherichia coli BL21(DE3) Gold cells; Neisseria meningitidis [Hao 2005]
- expressed in Escherichia coli strain K12; Campylobacter jejuni [Fierfort 2008]
- expression in Escherichia coli (BL21 deltaDE3) with pCWori+ vector; Neisseria meningitidis [Liu 2009]
- expression of the neuB1 gene in Escherichia coli; Campylobacter jejuni [Linton 2000]
- gene MvNeuB, DNA and amino acid sequence determination and analysis, sequence comparisons, recombinant expression of His6-tagged enzyme in Escherichia coli strain Rosetta 2 (DE3) pLysS; Moritella viscosa [Berg 2015]
- gene siaC, DNA and amino acid sequence determination and analysis, sequence comparisons and phylogenetic analysis, recombinant expression of His-tagged enzyme in Escherichia coli strain Rosetta 2, subcloningin Escherichia coli strain DH5alpha; Idiomarina loihiensis [Garcia Garcia 2015]
- overexpression in Escherichia coli; Streptococcus agalactiae [Suryanti 2003]

Purification:
- cell harvesting by centrifugation, resuspension, lysing in high-pressure homogenizer, centrifugation, chromatographic procedures including ion-exchange and gel filtration steps, concentration; Neisseria meningitidis [Liu 2009]
- expression of the native neuB gene product enzyme in E. coli results in a product that is prone to proteolysis during purification so the protein is tagged with a hexa-histidine tag at its N-terminus and rapidly purified; Streptococcus agalactiae [Suryanti 2003]
- Ni2+ affinity column chromatography; Neisseria meningitidis [Hao 2005]
- recombinant His-tagged enzyme from Escherichia coli strain Rosetta 2 by ultrafiltration, nickel affinity chromatography, and gel filtration; Idiomarina loihiensis [Garcia Garcia 2015]
- recombinant His6-tagged enzyme from Escherichia coli strain Rosetta 2 (DE3) pLysS by nickel affinity chromatography and gel filtration; Moritella viscosa [Berg 2015]

Application:
- synthesis (NeuAc production in Bacillus subtilis is enhanced to 46.04 g/l, by expressing NanA from Staphylococcus hominis. Enhanced expression of NanAand blocking formation of the by-product acetoin from pyruvate, result in 68.75 g/l NeuAc production with a molar conversion rate of 55.57% from GlcNAc); Staphylococcus hominis [Zhao 2019]
- synthesis (construction of a recombinant Escherichia coli simultaneously overexpressing GlcNAc 2-epimerase and N-acetylneuraminic acid synthase. The recombinant strain produces 25 g/l N-acetylneuraminic acid in 22 h without the addition of Corynebacterium ammoniagenes cells. For manufacturing on an industrial scale, it is preferable to use unconcentrated culture broth as the source of enzymes. The N-acetylneuraminic acid aldolase gene of the host strain is disrupted yielding a strain which cannot degrade N-acetylneuraminic acid. After a 22 h reaction with 120 g/l N-acetylglucosamine in a 5 l jar fermenter, the culture broth of contains 53 g/l N-acetylneuraminic acid); Escherichia coli [Ishikawa 2010]
- synthesis (design of an in vivo NeuAc biosensor and application for genetic screening of a mutant library of NeuAc producers. A Ni2+-based selection system couples the cell growth with in vivo NeuAc concentration. The final strain produces up to 8.31 g/l NeuAc in minimal medium using glucose as sole carbon source); Escherichia coli [Yang 2017]
- synthesis (development of a novel microbial transformation for the synthesis of N-acetyl-D-neuraminic acid using bacterial cells expressing N-acetyl-D-glucosamine 2-epimerase and N-acetylneuraminate synthase); Escherichia coli [Tabata 2002]
- synthesis (the enzyme might be useful for production of sialic acids and derivates at low temperatures); Moritella viscosa [Berg 2015]

Names used:
- N-acetylneuraminate lyase synthase; Idiomarina loihiensis [Garcia Garcia 2015]
- N-acetylneuraminic acid synthase; Moritella viscosa [Berg 2015]
- NANA synthase; Neisseria meningitidis [Joseph 2013]
- NANAS; Neisseria meningitidis [Joseph 2013, Joseph 2014]
- NANS; Homo sapiens, Danio rerio [van Karnebeek 2016]
- NeuB; Escherichia coli, Streptococcus agalactiae, Neisseria meningitidis, Moritella viscosa [Huang 2005, Liu 2009, Ishikawa 2010, Joseph 2013, Berg 2015]
- NeuB1; Idiomarina loihiensis [Garcia Garcia 2015]
- NeuNAc synthase; Neisseria meningitidis [Hao 2005]
- NmeNANAS; Neisseria meningitidis [Joseph 2013, Joseph 2014]
- sialic acid synthase; Escherichia coli, Streptococcus agalactiae, Neisseria meningitidis, Campylobacter jejuni [Huang 2005, Hao 2005, Fierfort 2008, Liu 2009, Joseph 2013]
- sialic acid synthase (UniProt); Idiomarina loihiensis [Garcia Garcia 2015]

References:
[Komaki 1997] Komaki, E.; Ohta, Y.; Tsukada, Y. Purification and characterization of N-acetylneuraminate synthase from Escherichia coli K1-M12 (1997), Biosci. Biotechnol. Biochem., 61, 2046-2050.
[Tabata 2002] Tabata, K.; Koizumi, S.; Endo, T.; Ozaki, A. Production of N-acetyl-D-neuraminic acid by coupling bacteria expressing N-acetyl-D-glucosamine 2-epimerase and N-acetyl-D-neuraminic acid synthetase (2002), Enzyme Microb. Technol., 30, 327-333.
[Hwang 2002] Hwang, T.S.; Hung, C.H.; Teo, C.F.; Chen, G.T.; Chang, L.S.; Chen, S.F.; Chen, Y.J.; Lin, C.H. Structural characterization of Escherichia coli sialic acid synthase (2002), Biochem. Biophys. Res. Commun., 295, 167-173.
[Linton 2000] Linton, D.; Karlyshev, A.V.; Hitchen, P.G.; Morris, H.R.; Dell, A.; Gregson, N.A.; Wren, B.W. Multiple N-acetyl neuraminic acid synthetase (neuB) genes in Campylobacter jejuni: identification and characterization of the gene involved in sialylation of lipo-oligosaccharide (2000), Mol. Microbiol., 35, 1120-1134.
[Suryanti 2003] Suryanti, V.; Nelson, A.; Berry, A. Cloning, over-expression, purification, and characterization of N-acetylneuraminate synthase from Streptococcus agalactiae (2003), Protein Expr. Purif., 27, 346-356.
[Huang 2005] Huang, H.H.; Liao, H.K.; Chen, Y.J.; Hwang, T.S.; Lin, Y.H.; Lin, C.H. Structural characterization of sialic acid synthase by electrospray mass spectrometry--a tetrameric enzyme composed of dimeric dimers (2005), J. Am. Soc. Mass Spectrom., 16, 324-332.
[Gunawan 2005] Gunawan, J.; Simard, D.; Gilbert, M.; Lovering, A.L.; Wakarchuk, W.W.; Tanner, M.E.; Strynadka, N.C. Structural and mechanistic analysis of sialic acid synthase NeuB from Neisseria meningitidis in complex with Mn2+, phosphoenolpyruvate, and N-acetylmannosaminitol (2005), J. Biol. Chem., 280, 3555-3563.
[Hao 2005] Hao, J.; Balagurumoorthy, P.; Sarilla, S.; Sundaramoorthy, M. Cloning, expression, and characterization of sialic acid synthases (2005), Biochem. Biophys. Res. Commun., 338, 1507-1514.
[Fierfort 2008] Fierfort, N.; Samain, E. Genetic engineering of Escherichia coli for the economical production of sialylated oligosaccharides (2008), J. Biotechnol., 134, 261-265.
[Liu 2009] Liu, F.; Lee, H.J.; Strynadka, N.C.; Tanner, M.E. Inhibition of Neisseria meningitidis sialic acid synthase by a tetrahedral intermediate analogue (2009), Biochemistry, 48, 9194-9201.
[Ishikawa 2010] Ishikawa, M.; Koizumi, S. Microbial production of N-acetylneuraminic acid by genetically engineered Escherichia coli (2010), Carbohydr. Res., 345, 2605-2609.
[Joseph 2013] Joseph, D.D.; Jiao, W.; Parker, E.J. Arg314 is essential for catalysis by N-acetyl neuraminic acid synthase from Neisseria meningitidis (2013), Biochemistry, 52, 2609-2619.
[Berg 2015] Berg, T.O.; Gurung, M.K.; Altermark, B.; Smalas, A.O.; Raeder, I.L. Characterization of the N-acetylneuraminic acid synthase (NeuB) from the psychrophilic fish pathogen Moritella viscosa (2015), Carbohydr. Res., 402, 133-145.
[Garcia Garcia 2015] Garcia Garcia, M.I.; Lau, K.; von Itzstein, M.; Garcia Carmona, F.; Sanchez Ferrer, A. Molecular characterization of a new N-acetylneuraminate synthase (NeuB1) from Idiomarina loihiensis (2015), Glycobiology, 25, 115-123.
[van Karnebeek 2016] van Karnebeek, C.D.; Bonafe, L.; Wen, X.Y.; Tarailo-Graovac, M.; Balzano, S.; Royer-Bertrand, B.; Ashikov, A.; Garavelli, L.; Mammi, I.; Turolla, L.; Breen, C.; Donnai, D.; Cormier, V.; Heron, D.; Nishimura, G.; Uchikawa, S.; Campos-Xavier, B.; Rossi, A.; Hennet, T.; Brand-Arzamendi, K.; Rozmus, J. NANS-mediated synthesis of sialic acid is required for brain and skeletal development (2016), Nat. Genet., 48, 777-784.
[Joseph 2014] Joseph, D.D.; Jiao, W.; Kessans, S.A.; Parker, E.J. Substrate-mediated control of the conformation of an ancillary domain delivers a competent catalytic site for N-acetylneuraminic acid synthase (2014), Proteins, 82, 2054-2066.
[Zhao 2019] Zhao, L.; Tian, R.; Shen, Q.; Liu, Y.; Liu, L.; Li, J.; Du, G. Pathway engineering of Bacillus subtilis for enhanced N-acetylneuraminic acid production via whole-cell biocatalysis (2019), Biotechnol. J., 14, 1800682 .
[Yang 2017] Yang, P.; Wang, J.; Pang, Q.; Zhang, F.; Wang, J.; Wang, Q.; Qi, Q. Pathway optimization and key enzyme evolution of N-acetylneuraminate biosynthesis using an in vivo aptazyme-based biosensor (2017), Metab. Eng., 43, 21-28 .